Guanidine
Homo sapiens, Comparative Toxicogenomics Database, MeSH D019791

Guanidine affects the folding of protein:
- ALB (PMID 15353599)

Guanidine results in decreased folding of protein:
- ALB (PMID 12044178)

Guanidine results in decreased folding of protein mutant form:
- SOD1 (PMID 23612299)

Interactions in context:
- Guanidine affects the folding of [acrylodan binds to ALB protein] (PMID 15353599)
- Guanidine inhibits the reaction [prodan binds to ALB protein] (PMID 12044178)
- Guanidine inhibits the reaction [SLC22A16 protein results in increased uptake of Tetraethylammonium] (PMID 15963465)
- Guanidine inhibits the reaction [SLC22A3 protein results in increased uptake of 1-Methyl-4-phenylpyridinium analog] (PMID 10966924)
- SLC22A3 protein results in increased uptake of Guanidine (PMID 10966924)
- Guanidine affects the reaction [SLC47A1 protein results in increased uptake of 1-Methyl-4-phenylpyridinium] (PMID 22419765)
- Guanidine affects the reaction [SLC47A2 protein results in increased uptake of 1-Methyl-4-phenylpyridinium] (PMID 22419765)
